Reaction: Succinate + Ubiquinone-2 <-> Fumarate + Ubiquinol (SABIO-RK)

Plasmodium yoelii yoelii: succinate dehydrogenase (ubiquinone) (EC 1.3.5.1).
  Succinate + Ubiquinone-2 => Fumarate + Ubiquinol; rate law Michaelis-Menten; pH 8, 25 °C; concentration(Succinate) 0 to 0.001 M, concentration(Ubiquinone-2) 0.0001 M, Km(Succinate) 4.93e-05 ± 7e-06 M, Vmax 1.043e-07 ± 4.5e-09 katal g^-1
  Succinate + Ubiquinone-2 => Fumarate + Ubiquinol; rate law Michaelis-Menten; pH 8, 25 °C; concentration(Succinate) 0.01 M, Km(Ubiquinone-2) 1.7e-07 ± 4e-08 M, Vmax 1.033e-07 ± 5e-09 katal g^-1, concentration(Ubiquinone-2) 0 to 1e-05 M